Organism: Arabidopsis thaliana
Source: PlantGSEA

Genes (33):
ACD6 AT1G15670 AT1G27350 AT1G72910 AT2G22690 AT3G17710 AT3G22440 AT3G28940 AT3G51730 AT5G13030 AT5G21090 AT5G42050 AUF1 BCCP2 BG_PPAP BIP1 CNX1 CYP83B1 GME HPR HSF4 LCR67 LYM2 MPK3 NHL3
PDF1.2 PDIL1-2 PHS2 PR4 SAR1 SR1 TRX5 TSB1

Set: ZIMMERLI_SAM_NONHOST/UNTREATED-18HPI_UP
Upregulated genes for clones selected by SAM analysis-Nonhost/Untreated-18 hpi (TableS3 PubmedID:15546348)
Collection: Literature
